Enzyme: CDC42BPA
Organism: Homo sapiens
Modification: phosphorylation
Protein name: Serine/threonine-protein kinase MRCK alpha

Substrates and sites (the sources may list a subunit or partner of the modifying enzyme):
- CDC42BPA: Ser234 [PhosphoSite, SIGNOR; PMID 11283256]; Thr240 [PhosphoSite, RLIMS-P, SIGNOR; PMID 24553779, 11283256]; Thr403 [PhosphoSite, SIGNOR; PMID 11283256]; Ser1003 [PhosphoSite, RLIMS-P; PMID 29382705]
- LIMK1: Thr508 [HPRD, KEA, PhosphoSite, SIGNOR, phosphoELM; PMID 10559936, 10652353, 11340065]
- LIMK2: Thr484 [KEA, PhosphoSite, phosphoELM; PMID 11018042, 11171090, 11340065]; Thr505 [HPRD, KEA, REACH, RLIMS-P, SIGNOR, phosphoELM; PMID 11018042, 11171090, 11340065]; Thr526 [HPRD, KEA; PMID 11340065]
- MYL2: Ser19 [HPRD, KEA, PhosphoSite, SIGNOR; PMID 9418861]
- MYL9: Thr19 [SIGNOR; PMID 19851336]; Ser20 [HPRD, PhosphoSite, SIGNOR, phosphoELM; PMID 19851336]
- PPP1R12C: Thr560 [HPRD, KEA, PhosphoSite, SIGNOR; PMID 11399775, 18077418]